References for The Bon Domain-containing Protein (Bon DP) Family (TC 8.A.213)

Bryant, J.A., F.C. Morris, T.J. Knowles, R. Maderbocus, E. Heinz, G. Boelter, D. Alodaini, A. Colyer, P.J. Wotherspoon, K.A. Staunton, M. Jeeves, D.F. Browning, Y.R. Sevastsyanovich, T.J. Wells, A.E. Rossiter, V.N. Bavro, P. Sridhar, D.G. Ward, Z.S. Chong, E.C. Goodall, C. Icke, A.C. Teo, S.S. Chng, D.I. Roper, T. Lithgow, A.F. Cunningham, M. Banzhaf, M. Overduin, and I.R. Henderson. (2020). Structure of dual BON-domain protein DolP identifies phospholipid binding as a new mechanism for protein localisation. Elife 9:.
Ranava, D., Y. Yang, L. Orenday-Tapia, F. Rousset, C. Turlan, V. Morales, L. Cui, C. Moulin, C. Froment, G. Munoz, J. Rech, J. Marcoux, A. Caumont-Sarcos, C. Albenne, D. Bikard, and R. Ieva. (2021). Lipoprotein DolP supports proper folding of BamA in the bacterial outer membrane promoting fitness upon envelope stress. Elife 10:.
Sun, S. and J. Chen. (2024). Unveiling the role of BON domain-containing proteins in antibiotic resistance. Front Microbiol 15: 1518045.
Sun, S., M. Wang, J. Xiang, Y. Shao, L. Li, R.A. Sedjoah, G. Wu, J. Zhou, and Z. Xin. (2023). BON domain-containing protein-mediated co-selection of antibiotic and heavy metal resistance in bacteria. Int J Biol Macromol 238: 124062. [Epub: Ahead of Print]